ULBP3: pathway-derived functional interactions
Reactome functional interaction network. Organism: Homo sapiens.

- ULBP3 is functionally linked, without direction, to [same complex, shared input] HCST, KLRK1.